ModelSEED biochemistry: EC 2.A.37

5 reactions.

rxn05595 | TRANS-RXN-3.ce | H+ [outside] + K+ [outside] <=> H+ [inside] + K+ [inside] | EC 2.A.37.-.-; MetaCyc TRANS-RXN-3; BiGG Kt2, Kt2i, Kt2pp, Kt2r, Kt6, TRK1; Rhea 28490, 28491, 28492, 28493; also called K+:proton symport; TRANS-RXN-3.cd; TRANS-RXN-3.cp; potassium irreversible transport via proton symporter
rxn05596 | TRANS-RXNBWI-115525.ce.maizeexp.K+_K+ | H+ [outside] + K+ [inside] <=> H+ [inside] + K+ [outside] | EC 2.A.37.-.-; MetaCyc TRANS-RXN-42; BiGG Kt3, Kt3pp, Kt3r; Rhea 29467, 29468, 29469, 29470; also called TRANS-RXN-42.cp; TRANS-RXNBWI-115525; potassium proton antiporter; potassium transport out via proton antiport
rxn08769 | TRANS-RXN-3.cp | H+ [outside] + K+ [outside] <=> H+ [inside] + K+ [inside] | EC 2.A.37.-.-; MetaCyc TRANS-RXN-3; BiGG Kt2, Kt2i, Kt2pp, Kt2r, Kt6, TRK1; Rhea 28490, 28491, 28492, 28493; also called K+:proton symport; TRANS-RXN-3.cd; TRANS-RXN-3.ce; potassium irreversible transport via proton symporter; obsolete duplicate of rxn05595, rxn38724
rxn08770 | TRANS-RXN-42.cp | H+ [outside] + K+ [inside] <=> H+ [inside] + K+ [outside] | EC 2.A.37.-.-; MetaCyc TRANS-RXN-42; BiGG Kt3, Kt3pp, Kt3r; Rhea 29467, 29468, 29469, 29470; also called TRANS-RXNBWI-115525; potassium proton antiporter; potassium transport out via proton antiport; potassium:proton antiport; obsolete duplicate of rxn05596
rxn38724 | TRANS-RXN-3.cd | H+ [inside] + K+ [inside] <=> H+ [outside] + K+ [outside] | EC 2.A.37.-.-; MetaCyc TRANS-RXN-3; BiGG Kt2, Kt2i, Kt2pp, Kt2r, Kt6, TRK1; Rhea 28490, 28491, 28492, 28493; also called K+:proton symport; TRANS-RXN-3.ce; TRANS-RXN-3.cp; potassium irreversible transport via proton symporter; obsolete duplicate of rxn05595, rxn08769